N-acylneuraminate-9-phosphate phosphohydrolase
KEGG reaction R02597

Equation
N-Acylneuraminate 9-phosphate + H2O <=> N-Acylneuraminate + Orthophosphate

Compounds
H2O (C00001, H2O)
Orthophosphate (C00009, H3PO4)
N-Acylneuraminate (C00591, C10H16NO9R)
N-Acylneuraminate 9-phosphate (C01200, C10H17NO12PR)

Substrate-product pairs
N-Acylneuraminate / N-Acylneuraminate 9-phosphate (RC00017)

Enzymes
N-acylneuraminate-9-phosphatase (EC 3.1.3.29)

Cross-references
RHEA: 13060
